Target: C-type lectin domain family 12 member A
Class: protein
Family: C-type lectin-like receptors (CLRs)
Genes: human CLEC12A; mouse Clec12a; rat Clec12a

Ligands:
tepoditamab (antibody, binding, selective; pKd 8.5; human)